L-threonine degradation via oxydo-reductase pathway in Francisella tularensis subsp. tularensis (strain FSC 198)

Class: Amino-acid degradation

Sub-pathway: glycine from L-threonine
Step 1 of 2: L-threonine 3-dehydrogenase, gene tdh (FTF0713c), UniProt Q14IB6, EC 1.1.1.103
  L-threonine + NAD(+) = (2S)-2-amino-3-oxobutanoate + NADH + H(+) [RHEA:13161]
  Cofactors: Zn(2+)
  Location: Cytoplasm
  Evidence for the pathway: by sequence model
